# The Guanylate Cyclase (GC) Family (TC 8.A.85)

Transporter Classification Database family. Class 8: Accessory Factors Involved in Transport; subclass 8.A: Auxiliary transport proteins. Superfamily: Adenylate/Guanylate Cyclase (A/GCyc) Superfamily.

cGMP controls many cellular functions ranging from growth, viability, and differentiation to contractility, secretion, and ion transport. The mammalian genome encodes seven transmembrane guanylyl cyclases (GCs), GC-A to GC-G, which mainly modulate submembrane cGMP microdomains (Kuhn 2016). These GCs share a unique topology comprising an extracellular domain, a short transmembrane region, and an intracellular COOH-terminal catalytic (cGMP synthesizing) region. GC-A mediates the endocrine effects of atrial and B-type natriuretic peptides, regulating arterial blood pressure/volume and energy balance. GC-B is activated by C-type natriuretic peptides, stimulating endochondral ossification. GC-C mediates the paracrine effects of guanylins on intestinal ion transport and epithelial turnover. GC-E and GC-F are expressed in photoreceptor cells of the retina, and their activation by intracellular Ca2+-regulated proteins is essential for vision. Finally, in the rodent system two olfactorial GCs, GC-D and GC-G, are activated by low concentrations of CO2 and by peptidergic guanylins and nonpeptidergic odorants as well as by low temperatures, which have implications for social behaviors (Kuhn 2016).